A KEGG ortholog group

Pathways:
Efferocytosis (map04148)

Functional classification:
KEGG Orthology (KO) > Brite Hierarchies > Protein families: genetic information processing > Membrane trafficking
KEGG Orthology (KO) > Brite Hierarchies > Protein families: signaling and cellular processes > GTP-binding proteins
Membrane trafficking > Protein recycling > Rab GTPases and associated proteins > Rab GTPases
GTP-binding proteins > Small (monomeric) G-proteins > Rab Family > Rab5/17/22/31 [OT]

The ortholog described above: Ras-related protein Rab-17
KEGG ortholog K07909
Symbol: RAB17

Genes in model organisms:
Homo sapiens (human): RAB17
Mus musculus (house mouse): Rab17
Rattus norvegicus (rat): Rab17

References:
von Thun A et al. ERK2 drives tumour cell migration in three-dimensional microenvironments by suppressing expression of Rab17 and liprin-beta2. J Cell Sci 125:1465-77 (2012) doi:10.1242/jcs.092916
